# macrophage colony-stimulating factor 1 receptor
KEGG ortholog K05090
Symbol: CSF1R, FMS, CD115
EC: 2.7.10.1

Pathways:
MAPK signaling pathway (map04010)
Ras signaling pathway (map04014)
Rap1 signaling pathway (map04015)
Cytokine-cytokine receptor interaction (map04060)
Viral protein interaction with cytokine and cytokine receptor (map04061)
PI3K-Akt signaling pathway (map04151)
Osteoclast differentiation (map04380)
Hematopoietic cell lineage (map04640)
Pathways in cancer (map05200)
Transcriptional misregulation in cancer (map05202)
Acute myeloid leukemia (map05221)

Diseases:
Choriocarcinoma (H00028)
Hereditary diffuse leukoencephalopathy with spheroids (H01807)
Brain abnormalities, neurodegeneration, and dysosteosclerosis (H03015)

Functional classification:
KEGG Orthology (KO) > Brite Hierarchies > Protein families: metabolism > Protein kinases
KEGG Orthology (KO) > Brite Hierarchies > Protein families: signaling and cellular processes > CD molecules
Enzymes > 2. Transferases > 2.7  Transferring phosphorus-containing groups > 2.7.10  Protein-tyrosine kinases > 2.7.10.1  receptor protein-tyrosine kinase
Protein kinases > Receptor tyrosine kinases (RTK) > PDGFR family [OT]
CD molecules > Proteins

Genes in model organisms:
Homo sapiens (human): CSF1R
Mus musculus (house mouse): Csf1r
Rattus norvegicus (rat): Csf1r
Danio rerio (zebrafish): csf1rb, csf1ra

References:
Coussens L et al. Structural alteration of viral homologue of receptor proto-oncogene fms at carboxyl terminus. Nature 320:277-80 (1986) PMID:2421165
Fixe P and Praloran V. Macrophage colony-stimulating-factor (M-CSF or CSF-1) and its receptor: structure-function relationships. Eur Cytokine Netw 8:125-36 (1997) PMID:9262961
